Candidate Homo sapiens genes, from OCR of the figure and alias matching: CASP1, CASP2, CASP8, CASP9, CASP14, CASP12, CASP3, CASP4, CASP5, CASP6, CASP7, CASP10, TNFSF10, MTF2

Caption: Regulation of autophagy by luteolin in cancer cell lines. Luteolin inhibited cancer cell lines progression through autophagy, apoptosis or both pathway
Paper: Autophagy regulation using luteolin: new insight into its anti-tumor activity. Milad Ashrafizadeh, et al. Cancer Cell Int. 2020;20:537. PMC7641824, Fig. 4
Pathway figure: Autophagy by luteolin in cancer cell lines
